Regulog: MntR - Rhizobiales
Species: Rhizobiales
Database: RegPrecise 3
Biological process: Manganese homeostasis
Effector: Manganese ion, (Mn2+)
Regulator family: DtxR
Regulator type: Transcription factor
Regulation mode: repressor
Genomes: Mesorhizobium loti MAFF303099 (2 genes); Rhizobium sp. NGR234 (3 genes); Mesorhizobium sp. BNC1 (4 genes); Bradyrhizobium sp. BTAi1 (2 genes)
Most common sites: ATCAGAGCCCGTGCTATAAA, TTTATAGCACGGGCTCTGAT, AATATAGCAAGTGCTATAAT, AAAATAGCCTTAGCTATATT, AATATAGCTAAGGCTATTTT, ATTATAGCACTTGCTATATT

Regulated gene orthologs, most conserved first:
- mntR (Manganese homeostasis transcriptional regulator MntR, DtxR family): 4 of 4 genomes (mll2499, NGR_b14390, Meso_4423, BBta_1555)
- mntH (Manganese transporter, NRAMP family): 2 of 4 genomes (mlr2501, BBta_1556)
- COG2132 (Putative metal oxidase): 2 of 4 genomes (NGR_b14380, Meso_4422)
- COG0428 (Putative metal cation transporter): 2 of 4 genomes (NGR_b14370, Meso_4421)
- cycX (Cytochrome c556): 1 of 4 genomes (Meso_4420)
